Regulon: ArgR regulon
Species: Photobacterium profundum SS9
Database: RegPrecise 3
Biological process: Arginine biosynthesis; Arginine degradation
Effector: Arginine
Regulator family: ArgR
Regulator locus tag: PBPRA0390
Regulog: ArgR - Vibrionales
Regulator type: Transcription factor
Regulation mode: repressor (activator)
Size: 6 genes in 2 operons
Method: comparative genomics reconstruction; positions are relative to the first gene's start codon

Regulated operons:
- argC-argB-argG-argH. Sites: TAAACATATTAATTCAGA at -260 (score 3.8); AAAGCTTTAACAATCAAA at -39 (score 3.8). Genes: argC (PBPRA0266): N-acetyl-gamma-glutamyl-phosphate reductase (EC 1.2.1.38); argB (PBPRA0267): Acetylglutamate kinase (EC 2.7.2.8); argG (PBPRA0268): Argininosuccinate synthase (EC 6.3.4.5); argH (PBPRA0269): Argininosuccinate lyase (EC 4.3.2.1) / N-acetylglutamate synthase (EC 2.3.1.1).
- carA-carB. Site: ATTGCATTTTTATTTTTT at -28 (score 4.4). Genes: carA (PBPRA0596): Carbamoyl-phosphate synthase small chain (EC 6.3.5.5); carB (PBPRA0597): Carbamoyl-phosphate synthase large chain (EC 6.3.5.5).
